Organism: Mycoplasmoides gallisepticum (strain R(low / passage 15 / clone 2)) (Mycoplasma gallisepticum)

Member: Thymidylate synthase, gene thyA (MYCGA0460), UniProt Q9XC19, EC 2.1.1.45
  dUMP + (6R)-5,10-methylene-5,6,7,8-tetrahydrofolate = 7,8-dihydrofolate + dTMP [RHEA:12104]
  Location: Cytoplasm
  Evidence for the pathway: by sequence model

Pathway: dTTP biosynthesis (pyrimidine metabolism) in Mycoplasmoides gallisepticum (strain R(low / passage 15 / clone 2)) (Mycoplasma gallisepticum).
